Co-exposure to microplastics and cadmium leading to progression from NAFLD to liver tumorigenesis
Adverse outcome pathway 638, AOP-Wiki. Short name: MPs & Cd induced inflammation-to-cancer transition in liver

Abstract:
This Adverse Outcome Pathway (AOP) describes the pathological transformation of the liver from non-alcoholic fatty liver disease (NAFLD) to cirrhosis and ultimately to hepatocellular carcinoma under the combined exposure of microplastics and cadmium. The Molecular Initiating Events (MIEs) are characterized by COL3A1 signaling pathway, ROS generation, and cytokine aggregation. These triggers lead to a series of Key Events (KEs), including alterations in ECM organization, increased cell proliferation, the occurrence of three distinct types of cell death, and chronic inflammation. This biological cascade eventually results in two primary Adverse Outcomes (AOs): liver cancer and hepatic fibrosis. By delineating these relationships, this AOP provides a novel scientific perspective on the hepatotoxicity induced by the interaction between microplastics and heavy metals.

Events in order:
1. Molecular initiating event: COL3A1 Signaling Pathway [molecular level]
2. Molecular initiating event: Release, Cytokine [cellular level]
3. Molecular initiating event: Increase, Reactive oxygen species [cellular level]
4. Key event: modulation, Extracellular Matrix Composition [cellular level]
5. Key event: Necrosis [tissue level]
6. Key event: Pyroptosis [cellular level]
7. Key event: Apoptosis [cellular level]
8. Key event: Activation of inflammation pathway [cellular level]
9. Key event: Increase, Cell Proliferation [cellular level]
10. Adverse outcome: Increase, Liver fibrosis [organ level]
11. Adverse outcome: Liver Cancer [organ level]

Causal links:
- COL3A1 Signaling Pathway -> modulation, Extracellular Matrix Composition (adjacent, evidence high)
- Release, Cytokine -> Necrosis (adjacent, evidence high)
- Release, Cytokine -> Apoptosis (adjacent, evidence high)
- Release, Cytokine -> Activation of inflammation pathway (adjacent, evidence high)
- Increase, Reactive oxygen species -> Pyroptosis (adjacent, evidence high)
- Increase, Reactive oxygen species -> Apoptosis (adjacent, evidence high)
- modulation, Extracellular Matrix Composition -> Increase, Cell Proliferation (adjacent, evidence moderate)
- Necrosis -> Activation of inflammation pathway (adjacent, evidence high)
- Pyroptosis -> Activation of inflammation pathway (adjacent, evidence high)
- modulation, Extracellular Matrix Composition -> Increase, Liver fibrosis (adjacent, evidence high)
- Apoptosis -> Increase, Liver fibrosis (adjacent, evidence high)
- Apoptosis -> Liver Cancer (adjacent, evidence moderate)
- Increase, Cell Proliferation -> Liver Cancer (adjacent, evidence high)
- Activation of inflammation pathway -> Increase, Liver fibrosis (adjacent, evidence high)

Prototypical stressors: Cadmium (CAS 7440-43-9)

Taxa (evidence): mammals (moderate)
Life stages: Not Otherwise Specified
Sex: Unspecific

Background:
Microplastics (MPs), fragments and particles ≤5 mm in diameter, persistently accumulate in the environment and have been detected in various human tissues and organs, including infant placental tissues. Once ingested via food or water, MPs can deposit in the liver, leading to significant tissue injury. Polystyrene microplastics (PS-MPs), widely used in disposable food packaging, are frequently employed as models to study these environmental effects. Beyond their inherent toxicity, PS-MPs can enter the human body and serve as carriers for other environmental pollutants. Among these co-exposed contaminants, heavy metals such as cadmium (Cd) are of particular concern due to their high carcinogenicity and shared exposure pathways with MPs through aquatic products, agricultural goods, and water resources.
Both MPs and Cd are ubiquitous pollutants that accumulate in the liver through food chain transfer and biomagnification, with absorbed dietary Cd exhibiting an exceptionally long biological half-life. As a primary target organ for both stressors, the liver undergoes amplified toxicological outcomes during co-exposure. Individual exposure to either Cd or MPs is known to induce oxidative stress, provoke inflammatory cascades, initiate apoptotic pathways, and disrupt hepatic metabolic homeostasis. When combined, these pollutants may result in a synergistic effect that accelerates pathological progression.
External stimuli and a sustained inflammatory microenvironment are key drivers in the development of liver cancer. This tumorigenic process is highly heterogeneous and involves a continuum of metabolic disorders, where Non-Alcoholic Fatty Liver Disease (NAFLD) serves as a significant precursor to liver fibrosis and eventual malignancy. Research indicates that long-term Cd exposure can drive the entire disease progression from NAFLD to fibrosis and liver cancer through the activation of endogenous reactive oxygen species (ROS). Furthermore, higher concentrations of plastic particles have been detected in cirrhotic liver tissues compared to healthy ones, and joint exposure to PS-MPs and Cd has been shown to promote fibrosis by regulating oxidative stress and cell death. Given that the transformation from inflammation to cancer involves complex molecular cascades and extended periods, this AOP is developed as a predictive tool to construct a hazard assessment framework for the synergistic hepatotoxicity of microplastics and heavy metals.

Development strategy:
Initial data on chemicals, genes, and disease interactions were collected from the CTD and GeneCards databases, focusing on the progression from NAFLD to liver cirrhosis and liver cancer. These target genes were categorized into three developmental stages and analyzed using GO and KEGG pathways, while protein-protein interaction networks were constructed to establish the molecular foundation. Following this preliminary predictive modeling, in vivo and in vitro experiments were conducted to provide empirical evidence for the proposed biological transitions.
Existing knowledge from the AOP-Wiki regarding cadmium and microplastics was further integrated to build a baseline network of pollutant-induced liver injury. By synthesizing enrichment analysis, interaction networks, and experimental results, the upstream and downstream relationships of key genes and pathways were identified and weighted. This approach, combining computational prediction and experimental verification, led to the final construction of the AOP mapping the progression from NAFLD through liver cirrhosis to liver cancer under combined exposure.

Regulatory relevance (Increase, Liver fibrosis):
From the OECD - GUIDANCE DOCUMENT ON DEVELOPING AND ASSESSING ADVERSE OUTCOME PATHWAYS - Series on Testing and Assessment 18: "...an adverse effect that is of regulatory interest (e.g. repeated dose liver fibrosis)"

Regulatory relevance (Liver Cancer):
Any cancer endpoint is considered to be adverse from a regulatory perspective. Substances causing cancer are regulated such that the general population is not exposed to levels that exceed the carcinogenic dose. The standard assay for carcinogens is the two-year rodent bioassay, which is conducted by the National Toxicology Program in the U.S.A. (https://ntp.niehs.nih.gov/). The International Agency on Research on Cancer (IARC; https://www.iarc.fr/) categorizes substances based on available evidence pointing to their ability to cause cancer in humans and/or animals.

Overall assessment:
By integrating bioinformatic analysis and findings from in vivo and in vitro experiments with established AOPs of pollutant-induced hepatic injury, a comprehensive AOP network is constructed to delineate the "inflammation-to-cancer" disease progression under the combined exposure to MPs and Cd.

Domain of applicability:
Molecular associations were derived from CTD and GeneCards to reflect environmental impacts on human health. Empirical validation was conducted in vivo using four-week-old male BALB/c mice, and in vitro using murine AML12 hepatocytes and human HepG2 liver cancer cells.

Essentiality of the key events:
MIEs: COL3A1 signaling pathway; Release, cytokine (MIE: 87); and Increased, ROS (MIE: 1115) The essentiality of these MIEs is supported by the fact that increased reactive oxygen species and cytokine release govern the entire disease trajectory, acting as the indispensable molecular triggers for downstream pathological remodelling.
KE1: Modulation, Extracellular Matrix Composition (KE ID: 1195) As a structural protein essential to the ECM, COL3A1 expression is a requirement for ECM remodeling. The modulation of ECM composition is an essential functional transition leading to the adverse outcome of liver fibrosis.
KE2-4: Pyroptosis (KE ID: 1967); Necrosis (KE ID: 1263); and Apoptosis (KE ID: 1262) The occurrence of multiple programmed cell death pathways is critical for the "inflammation-to-cancer" transformation. These KEs are essential, as they serve as the bridge linking early oxidative stress and cytokine signaling to chronic tissue damage.
KE5: Activation of Inflammation (KE ID: 2009) Inflammatory activation is a necessary driver of the robust immune response and subsequent tissue damage. This KE is mediated by various forms of cell death and cytokines that occur across all disease stages.
KE6: Increase, Cell Proliferation (KE ID: 870) Cell proliferation is a fundamental requirement for tumorigenesis following chronic injury. It represents the necessary final step linking chronic inflammatory damage and ECM modulation to the development of liver cancer.

Weight of evidence:
MIEs to Cell Death and Cytokine Release Research indicates that combined exposure to microplastics and Cd significantly increases ROS levels and disrupts mitochondrial homeostasis, directly triggering the release of pro-inflammatory cytokines and initiating programmed cell death pathways.
MIEs to KE1 (ECM Modulation) PPI analysis reveals that COL3A1 signaling is a central node impacting both "inflammatory/NAFLD" and "liver cirrhosis" phases. In co-exposure models, COL3A1 is consistently enriched in ECM-related pathways, and the elevation of integrin ITGB5 further confirms the role of cell-ECM interactions.
KE2-4 (Cell Death) to KE5 (Inflammation) Analysis shows that necrosis-associated genes (BIRC3, RIPK3) and pyroptosis markers (CASP8) are enriched during disease progression. Necrosis and pyroptosis lead to cellular rupture and the release of intracellular contents, which activate the strong inflammatory response observed in animal models.
KE1 & KE5 to KE6 (Cell Proliferation) Bioinformatic evidence demonstrates that cell proliferation pathways are activated following ECM modulation and NF-κB-mediated inflammation. The ECM regulates cellular activities, while persistent inflammation stimulates the growth of initiated cells.
Pathway to Adverse Outcomes The integrated relationships among target genes and pathways facilitate the transition from NAFLD to liver fibrosis (defined by excessive ECM deposition) and ultimately to liver cancer (induced by sustained cell proliferation and inflammation).

Known modulating factors:
Modulating Factor (MF) | Influence or Outcome | KER(s) involved
| |

References:
[1] Li Y, Jian Y, Zhou J, Zhang M, Zhou Y, Ge Y, Wang H, Mu W. Molecular regulatory networks of microplastics and cadmium mediated hepatotoxicity from NAFLD to tumorigenesis via integrated approaches. Ecotoxicol Environ Saf. 2025 Jul 15;300:118431. doi: 10.1016/j.ecoenv.2025.118431.
[2] Wang, P., Chen, H., Kopittke, P. M., & Zhao, F.-J. (2019). Cadmium contamination in agricultural soils of China and the impact on food safety. Environmental Pollution, 249, 1038-1048. doi:10.1016/j.envpol.2019.03.063
[3] Wang, Y., Nan, X., Sun, H., Shi, Y., Miao, J., Li, Y., . . . Liu, B. (2024). From insects to mammals! Tissue accumulation and transgenerational transfer of micro/nano-plastics through the food chain. Journal of Hazardous Materials, 480. doi:10.1016/j.jhazmat.2024.136424
[4] Haouem, S., & El Hani, A. (2013). Effect of Cadmium on Lipid Peroxidation and on Some Antioxidants in the Liver, Kidneys and Testes of Rats Given Diet Containing Cadmium-polluted Radish Bulbs. Journal of Toxicologic Pathology, 26(4), 359-364. doi:10.1293/tox.2013-0025
[5] Horvatits, T., Tamminga, M., Liu, B., Sebode, M., Carambia, A., Fischer, L., . . . Fischer, E. K. (2022). Microplastics detected in cirrhotic liver tissue. eBioMedicine, 82. doi:10.1016/j.ebiom.2022.104147
[6] Lan, Y., Hu, L., Feng, X., Wang, M., Yuan, H., & Xu, H. (2024). Synergistic effect of PS-MPs and Cd on male reproductive toxicity: Ferroptosis via Keap1-Nrf2 pathway. Journal of Hazardous Materials, 461. doi:10.1016/j.jhazmat.2023.132584
[7] Li, J., Yin, K., Hou, L., Zhang, Y., Lu, H., Ma, C., & Xing, M. (2023). Polystyrene microplastics mediate inflammatory responses in the chicken thymus by Nrf2/NF-κB pathway and trigger autophagy and apoptosis. Environmental Toxicology and Pharmacology, 100. doi:10.1016/j.etap.2023.104136
[8] Sun, X.-H., Lv, M.-W., Zhao, Y.-X., Zhang, H., Ullah Saleem, M. A., Zhao, Y., & Li, J.-L. (2022). Nano-Selenium Antagonized Cadmium-Induced Liver Fibrosis in Chicken. Journal of Agricultural and Food Chemistry, 71(1), 846-856. doi:10.1021/acs.jafc.2c06562
[9] Sheng, S., Han, N., Wei, Y., Wang, J., Han, W., Xing, B., . . . Zhang, W. (2023). Liver Injury Induced by Exposure to Polystyrene Microplastics Alone or in Combination with Cadmium in Mice Is Mediated by Oxidative Stress and Apoptosis. Biological Trace Element Research, 202(5), 2170-2183. doi:10.1007/s12011-023-03835-5
[10] Wei, W., Yang, Q., Xiang, D., Chen, X., Wen, Z., Wang, X., . . . Xu, J. (2023). Combined impacts of microplastics and cadmium on the liver function, immune response, and intestinal microbiota of crucian carp (Carassius carassius). Ecotoxicology and Environmental Safety, 261. doi:10.1016/j.ecoenv.2023.115104
[11] Cichoz-Lach, H., & Michalak, A. (2014). Oxidative stress as a crucial factor in liver diseases. World Journal of Gastroenterology, 20(25), 8082-8091. doi:10.3748/wjg.v20.i25.8082
[12] Fontes-Cal, T. C. M., Mattos, R. T., Medeiros, N. I., Pinto, B. F., Belchior-Bezerra, M., Roque-Souza, B., . . . Gomes, J. A. S. (2021). Crosstalk Between Plasma Cytokines, Inflammation, and Liver Damage as a New Strategy to Monitoring NAFLD Progression. Frontiers in Immunology, 12. doi:10.3389/fimmu.2021.708959
[13] Tang, D., Kang, R., Berghe, T. V., Vandenabeele, P., & Kroemer, G. (2019). The molecular machinery of regulated cell death. Cell Research, 29(5), 347-364. doi:10.1038/s41422-019-0164-5
[14] Wu, Y., Zhang, J., Yu, S., Li, Y., Zhu, J., Zhang, K., & Zhang, R. (2022). Cell pyroptosis in health and inflammatory diseases. Cell Death Discovery, 8(1). doi:10.1038/s41420-022-00998-3